Curated chemical-gene interactions, Comparative Toxicogenomics Database
Organism: Homo sapiens

The compound results in increased expression of mRNA:
- ENTPD1, FOXP3, GZMB, IKZF3, IL10 (PMID 27783946)
- CYP1A1 (PMID 23851185)
- CYP1B1 (PMID 28986273)
- MMP1 (PMID 24469321)
- MUC5AC (PMID 33421718)

The compound affects the expression of mRNA:
- CCR6, IL17A, IL23R, RORC, TBX21 (PMID 25045206)
- AHR (PMID 24049053)
- FOXP3 (PMID 30500079)

The compound affects the expression of protein:
- IFNG, IL17A (PMID 24749687)
- AHR (PMID 24049053)
- FOXP3 (PMID 30500079)
- IL22 (PMID 25045206)
- TGM1 (PMID 24161567)

The compound results in increased expression of protein:
- FOXP3, GZMB (PMID 27783946)
- CYP1A1 (PMID 23851185)
- CYP1B1 (PMID 21406171)
- MUC5AC (PMID 33421718)

The compound affects the secretion of protein:
- IL10, IL1B, IL6 (PMID 24514067)
- IL17A, IL22 (PMID 24049053)

The compound results in decreased expression of mRNA:
- IL23R, RORC, TBX21 (PMID 27783946)
- NRP1 (PMID 28986273)

The compound results in decreased expression of protein:
- RORC, TBX21 (PMID 27783946)
- AHR (PMID 23851185)

The compound results in increased phosphorylation of protein:
- MAPK1, MAPK3, MAPK8 (PMID 24469321)

The compound results in increased activity of protein:
- MMP2, MMP9 (PMID 24469321)

The compound affects the phosphorylation of protein:
- STAT3, STAT5A (PMID 25045206)

The compound binds to protein:
- AHR (PMID 25329374)

The compound results in increased secretion of protein:
- ALB (PMID 27959388)

The compound results in decreased phosphorylation of protein alternative form:
- POU5F1 (PMID 25625591)

Interactions in context:
- the compound inhibits the reaction [TGFB1 protein results in increased expression of ACTA2 mRNA] (PMID 21406171)
- the compound inhibits the reaction [TGFB1 protein results in increased expression of ACTA2 protein] (PMID 21406171)
- [the compound co-treated with TGFB1 protein] results in decreased expression of AHR protein (PMID 21406171)
- the compound inhibits the reaction [Tetrachlorodibenzodioxin binds to AHR protein] (PMID 12409613)
- AHR protein affects the reaction [the compound results in increased expression of CYP1A1 mRNA] (PMID 32670863)
- the compound promotes the reaction [ATF2 protein binds to MMP1 promoter] (PMID 24469321)
- the compound results in increased phosphorylation of and affects the localization of ATF2 protein (PMID 24469321)
- 2-(2-amino-3-methoxyphenyl)-4H-1-benzopyran-4-one inhibits the reaction [the compound results in increased phosphorylation of ATF2 protein] (PMID 24469321)
- pyrazolanthrone inhibits the reaction [the compound results in increased phosphorylation of ATF2 protein] (PMID 24469321)
- SB 203580 inhibits the reaction [the compound results in increased phosphorylation of ATF2 protein] (PMID 24469321)
- the compound affects the reaction [Lipopolysaccharides affects the expression of CD80 protein] (PMID 24749687)
- the compound affects the reaction [Lipopolysaccharides affects the expression of CD86 protein] (PMID 24749687)
- the compound inhibits the reaction [TGFB1 protein results in increased expression of CNN1 protein] (PMID 21406171)
- the compound inhibits the reaction [TGFB1 protein results in increased expression of and results in increased secretion of COL1A1 protein] (PMID 21406171)
- the compound inhibits the reaction [TGFB1 protein results in increased expression of COL3A1 mRNA] (PMID 21406171)
- 1-(4-(6-bromobenzo(1,3)dioxol-5-yl)-3a,4,5,9b-tetrahydro-3H-cyclopenta(c)quinolin-8-yl)ethanone inhibits the reaction [the compound results in increased expression of CYP1A1 mRNA] (PMID 32670863)
- the compound promotes the reaction [Etoricoxib results in increased expression of CYP1A1 protein] (PMID 37890551)
- the compound results in increased expression of and results in increased activity of CYP1A1 protein (PMID 27959388)
- Dexlansoprazole inhibits the reaction [the compound results in increased expression of CYP1A1 mRNA] (PMID 39832710)
- Dexlansoprazole inhibits the reaction [the compound results in increased expression of CYP1A1 protein] (PMID 39832710)
- GPER1 protein affects the reaction [the compound results in increased expression of CYP1A1 mRNA] (PMID 32670863)
- N-(2-(3H-indol-3-yl)ethyl)-9-isopropyl-2-(5-methyl-3-pyridyl)purin-6-amine inhibits the reaction [the compound results in increased expression of CYP1A1 mRNA] (PMID 32670863)
- Sorafenib inhibits the reaction [the compound results in increased expression of CYP1A1 mRNA] (PMID 35124147)
- Sorafenib inhibits the reaction [the compound results in increased expression of CYP1A1 protein] (PMID 35124147)
- Telmisartan promotes the reaction [the compound results in increased expression of CYP1A1 mRNA] (PMID 39480548)
- Telmisartan promotes the reaction [the compound results in increased expression of CYP1A1 protein] (PMID 39480548)
- the compound results in increased expression of and results in increased activity of CYP1A2 protein (PMID 27959388)
- [the compound co-treated with TGFB1 protein] results in increased expression of CYP1B1 protein (PMID 21406171)
- the compound results in increased expression of and results in increased activity of CYP1B1 protein (PMID 27959388)
- the compound results in increased expression of and results in increased activity of CYP3A4 protein (PMID 27959388)
- the compound inhibits the reaction [TGFB1 protein results in increased expression of FN1 protein] (PMID 21406171)
- the compound promotes the reaction [FOS protein binds to MMP1 promoter] (PMID 24469321)
- the compound results in increased phosphorylation of and affects the localization of FOS protein (PMID 24469321)
- 2-(2-amino-3-methoxyphenyl)-4H-1-benzopyran-4-one inhibits the reaction [the compound results in increased phosphorylation of FOS protein] (PMID 24469321)
- pyrazolanthrone inhibits the reaction [the compound results in increased phosphorylation of FOS protein] (PMID 24469321)
- [the compound co-treated with TGFB1 protein] results in decreased expression of GATA3 protein (PMID 27783946)
- [the compound co-treated with TGFB1 protein] results in increased expression of IKZF3 mRNA (PMID 27783946)
- the compound affects the reaction [Lipopolysaccharides affects the expression of IL10 protein] (PMID 24749687)
- [the compound co-treated with TGFB1 protein] results in increased expression of IL10 mRNA (PMID 27783946)
- the compound affects the reaction [Lipopolysaccharides affects the expression of IL1B protein] (PMID 24749687)
- the compound affects the reaction [Lipopolysaccharides affects the expression of IL23A protein] (PMID 24749687)
- [the compound co-treated with TGFB1 protein] results in increased expression of IL23R mRNA (PMID 27783946)
- the compound affects the reaction [Lipopolysaccharides affects the expression of IL6 protein] (PMID 24749687)
- the compound promotes the reaction [JUN protein binds to MMP1 promoter] (PMID 24469321)
- the compound results in increased phosphorylation of and affects the localization of JUN protein (PMID 24469321)
- 2-(2-amino-3-methoxyphenyl)-4H-1-benzopyran-4-one inhibits the reaction [the compound results in increased phosphorylation of JUN protein] (PMID 24469321)
- pyrazolanthrone inhibits the reaction [the compound results in increased phosphorylation of JUN protein] (PMID 24469321)
- 1,2-bis(2-aminophenoxy)ethane N,N,N',N'-tetraacetic acid acetoxymethyl ester inhibits the reaction [the compound results in increased phosphorylation of MAPK1 protein] (PMID 24469321)
- KN 62 inhibits the reaction [the compound results in increased phosphorylation of MAPK1 protein] (PMID 24469321)
- 1,2-bis(2-aminophenoxy)ethane N,N,N',N'-tetraacetic acid acetoxymethyl ester inhibits the reaction [the compound results in increased phosphorylation of MAPK3 protein] (PMID 24469321)
- KN 62 inhibits the reaction [the compound results in increased phosphorylation of MAPK3 protein] (PMID 24469321)
- 1,2-bis(2-aminophenoxy)ethane N,N,N',N'-tetraacetic acid acetoxymethyl ester inhibits the reaction [the compound results in increased phosphorylation of MAPK8 protein] (PMID 24469321)
- KN 62 inhibits the reaction [the compound results in increased phosphorylation of MAPK8 protein] (PMID 24469321)
- 1,2-bis(2-aminophenoxy)ethane N,N,N',N'-tetraacetic acid acetoxymethyl ester inhibits the reaction [the compound results in increased expression of MMP1 protein] (PMID 24469321)
- the compound results in increased expression of and results in increased activity of MMP1 protein (PMID 24469321)
- 2-(2-amino-3-methoxyphenyl)-4H-1-benzopyran-4-one inhibits the reaction [the compound results in increased expression of and results in increased activity of MMP1 protein] (PMID 24469321)
- KN 62 inhibits the reaction [the compound results in increased expression of MMP1 protein] (PMID 24469321)
- MMP1 protein affects the reaction [the compound results in increased activity of MMP2 protein] (PMID 24469321)
- MMP1 protein affects the reaction [the compound results in increased activity of MMP9 protein] (PMID 24469321)
- pyrazolanthrone inhibits the reaction [the compound results in increased expression of and results in increased activity of MMP1 protein] (PMID 24469321)
- SB 203580 inhibits the reaction [the compound results in increased expression of and results in increased activity of MMP1 protein] (PMID 24469321)
- [the compound co-treated with TGFB1 protein] results in increased expression of RORC protein (PMID 27783946)
- [the compound co-treated with TGFB1 protein] results in increased expression of TBX21 protein (PMID 27783946)
- the compound affects the reaction [Lipopolysaccharides affects the expression of TNF protein] (PMID 24749687)

Effects on cell and tissue processes:
- the compound results in decreased cell growth, in Endometrium, Cell Line, Tumor (PMID 30953668)
- the compound results in decreased cell growth, in Pulmonary Artery, Epithelial Cells (PMID 29140133)
- the compound results in decreased cell growth, in Liver, Cell Line, Tumor (PMID 25625591)
- the compound results in decreased cell growth, in Ovary, Cell Line, Tumor (PMID 23851185)
- AHR protein affects the reaction [the compound results in decreased cell growth], in Endometrium, Cell Line, Tumor (PMID 30953668)
- the compound results in decreased cell migration, in Endometrium, Cell Line, Tumor (PMID 30953668)
- the compound results in decreased cell migration, in Ovary, Cell Line, Tumor (PMID 23851185)
- AHR protein affects the reaction [the compound results in decreased cell migration], in Endometrium, Cell Line, Tumor (PMID 30953668)
- AHR protein affects the reaction [the compound results in decreased cell migration], in Ovary, Cell Line, Tumor (PMID 23851185)
- the compound results in decreased cell population proliferation, in Brain, Cell Line, Tumor (PMID 25625591)
- the compound results in decreased cell population proliferation, in Ovary, Cell Line, Tumor (PMID 23851185)
- AHR protein affects the reaction [the compound results in decreased cell population proliferation], in Ovary, Cell Line, Tumor (PMID 23851185)
- the compound results in decreased cell-substrate adhesion, in Breast, Cell Line, Tumor (PMID 32670863)
- AHR protein affects the reaction [the compound results in decreased cell-substrate adhesion], in Breast, Cell Line, Tumor (PMID 32670863)
- the compound affects cellular calcium ion homeostasis, in Bronchi, Epithelial Cells, Cell Line (PMID 24469321)
- [the compound co-treated with Sorafenib] results in decreased cellular metabolic process, in Hep G2 Cells (PMID 35124147)
- the compound results in decreased cellular metabolic process, in Hep G2 Cells (PMID 35124147)
- the compound inhibits the reaction [TGFB1 protein results in increased myofibroblast contraction], in Orbit, Fibroblasts, Cells, Cultured (PMID 21406171)
- the compound inhibits the reaction [TGFB1 protein results in increased myofibroblast differentiation], in Orbit, Fibroblasts, Cells, Cultured (PMID 21406171)
- the compound inhibits the reaction [TGFB1 protein results in increased myofibroblast differentiation], in Tenon Capsule, Fibroblasts, Cells, Cultured (PMID 21406171)
- the compound inhibits the reaction [TGFB1 protein results in increased myofibroblast differentiation], in Cornea, Fibroblasts, Cells, Cultured (PMID 21406171)
- the compound inhibits the reaction [TGFB1 protein results in increased myofibroblast differentiation], in Lung, Fibroblasts, Cells, Cultured (PMID 21406171)
- the compound inhibits the reaction [[TGFB1 protein results in increased myofibroblast differentiation] which results in increased expression of ACTA2 protein], in Cornea, Fibroblasts, Cells, Cultured (PMID 21406171)
- the compound inhibits the reaction [[TGFB1 protein results in increased myofibroblast differentiation] which results in increased expression of ACTA2 protein], in Lung, Fibroblasts, Cells, Cultured (PMID 21406171)
- the compound inhibits the reaction [[TGFB1 protein results in increased myofibroblast differentiation] which results in increased expression of CNN1 protein], in Lung, Fibroblasts, Cells, Cultured (PMID 21406171)
- the compound inhibits the reaction [[TGFB1 protein results in increased myofibroblast differentiation] which results in increased expression of FN1 protein], in Lung, Fibroblasts, Cells, Cultured (PMID 21406171)
- the compound results in decreased positive regulation of blood vessel endothelial cell migration, in Umbilical Arteries, Endothelial Cells, Cells, Cultured (PMID 28986273)
- AHR protein promotes the reaction [the compound results in decreased positive regulation of blood vessel endothelial cell migration], in Umbilical Arteries, Endothelial Cells, Cells, Cultured (PMID 28986273)
- the compound results in decreased positive regulation of vascular endothelial cell proliferation, in Umbilical Arteries, Endothelial Cells, Cells, Cultured (PMID 28986273)
- the compound results in decreased positive regulation of vascular endothelial cell proliferation, in Umbilical Veins, Endothelial Cells, Cells, Cultured (PMID 28986273)
- AHR protein promotes the reaction [the compound results in decreased positive regulation of vascular endothelial cell proliferation], in Umbilical Arteries, Endothelial Cells, Cells, Cultured (PMID 28986273)
- the compound promotes the reaction [TGFB1 protein results in increased T cell activation involved in immune response], in T-Lymphocytes (PMID 27783946)
- the compound results in increased T cell activation involved in immune response, in Blood, T-Lymphocytes (PMID 27783946)
- 2-methyl-2H-pyrazole-3-carboxylic acid (2-methyl-4-o-tolylazophenyl)amide inhibits the reaction [the compound results in increased T cell activation involved in immune response], in Blood, T-Lymphocytes (PMID 27783946)
- AHR protein affects the reaction [the compound results in increased T cell activation involved in immune response], in Blood, T-Lymphocytes (PMID 27783946)
- ENTPD1 protein affects the reaction [the compound promotes the reaction [TGFB1 protein results in increased T cell activation involved in immune response]], in T-Lymphocytes (PMID 27783946)
- ENTPD1 protein affects the reaction [the compound results in increased T cell activation involved in immune response], in Blood, T-Lymphocytes (PMID 27783946)
- the compound affects T-helper 17 cell lineage commitment, in CD4-Positive T-Lymphocytes (PMID 24514067)
- the compound affects T-helper 17 cell lineage commitment, in Blood, Leukocytes, Mononuclear (PMID 24049053)

Compound: 2-(1'H-indole-3'-carbonyl)thiazole-4-carboxylic acid methyl ester (MeSH C548651)
